Tetraacyldisaccharide 4'-kinase (gene LPXK, UniProt B4REI3, HMDBP13720); also called Lipid A 4'-kinase

Organism: Phenylobacterium zucineum HLK1
EC: 2.7.1.130
Specific function: Transfers the gamma-phosphate of ATP to the 4'-position of a tetraacyldisaccharide 1-phosphate intermediate (termed DS-1-P) to form tetraacyldisaccharide 1,4'-bis-phosphate (lipid IVA).
Domains: LpxK (PF02606)

Pathways:
lipid IV(A) biosynthesis; Lipopolysaccharide biosynthesis (map00540)

Associated metabolites:
Lipid IVA

Gene Ontology:
Biological process: lipid A biosynthetic process
Molecular function: ATP binding; tetraacyldisaccharide 4'-kinase activity

References:
PMID 18700039